Organism: Homo sapiens
Source: PhosphoSitePlus regulatory sites

Modified sites with a known effect (5):
- S355 phosphorylation: AALSRAHsPALGVHS | function: activity, induced; activity, inhibited | process: cell cycle regulation | PMID 14657031; 29084198
- S364 phosphorylation: ALGVHSFsGVQRFNI | function: activity, induced | PMID 27120157
- S372 phosphorylation: GVQRFNIsSHNQSPK | function: activity, induced | PMID 27120157
- S373 phosphorylation: VQRFNISsHNQSPKR | function: activity, induced | PMID 27120157
- S377 phosphorylation: NISSHNQsPKRHSIS | function: activity, induced | PMID 27120157

Protein: ANAPC1 (anaphase promoting complex subunit 1)
Protein type: Cell cycle regulation; Ubiquitin conjugating system
UniProt: Q9H1A4
